# acetoin---ribose-5-phosphate transaldolase
EC 2.2.1.4
Class: Transferases > Transferring aldehyde or ketonic groups > Transketolases and transaldolases
Systematic name: 3-hydroxybutan-2-one:D-ribose-5-phosphate aldehydetransferase
Also called: 1-deoxy-D-altro-heptulose-7-phosphate synthetase; 1-deoxy-D-altro-heptulose-7-phosphate synthase; 3-hydroxybutan-2-one:D-ribose-5-phosphate aldehydetransferase [wrong substrate name]

## Reaction
3-hydroxybutan-2-one + D-ribose 5-phosphate = acetaldehyde + 1-deoxy-D-altro-heptulose 7-phosphate

## Reactions in KEGG
Acetoin + D-Ribose 5-phosphate <=> Acetaldehyde + 1-Deoxy-D-altro-heptulose 7-phosphate (R02345)

## Substrates
3-hydroxybutan-2-one; D-ribose 5-phosphate

## Products
acetaldehyde; 1-deoxy-D-altro-heptulose 7-phosphate

## Comment
A thiamine-diphosphate protein.

## History
EC 2.2.1.4 created 1989

## References
Yokota A and Sasajima K. Enzymatic formation of a new monosaccharide, 1-deoxy-D-altro-heptulose phosphate, from DL-acetoin and D-ribose 5-phosphate by a transketolase mutant of Bacillus pumilus. Agric Biol Chem 47:1545-1553 (1983)
